ModelSEED biochemistry: compounds

Cibacalcin (cpd04217): formula C145H243N44O48S2, charge 3, mass 3431.0; SMILES CC(C)CC(NC(=O)C(CCCC[NH3+])NC(=O)CNC(=O)C(CC(C)C)NC(=O)C(NC(=O)C1CSSCC([NH3+])C(=O)NC(CO)C(=O)NC(CC(N)=O)C(=O)NC(CC(C)C)C(=O)NC(CO)C(=O)NC(C(C)O)C(=O)N1)C(C)C)C(=O)NC(CO)C(=O)NC(CCC(N)=O)C(=O)NC(CCC(=O)[O-])C(=O)NC(CC(C)C)C(=O)NC(Cc1cnc[nH]1)C(=O)NC(CCCC[NH3+])C(=O)NC(CC(C)C)C(=O)NC(CCC(N)=O)C(=O)NC(C(=O)NC(Cc1ccc(O)cc1)C(=O)N1CCCC1C(=O)NC(CCCNC(N)=[NH2+])C(=O)NC(C(=O)NC(CC(N)=O)C(=O)NC(C(=O)NCC(=O)NC(CO)C(=O)NCC(=O)NC(C(=O)N1CCCC1C(N)=O)C(C)O)C(C)O)C(C)O)C(C)O; InChIKey BBBFJLBPOGFECG-UHFFFAOYSA-Q; synonyms Calcitonin; KEGG C06865
Carbenicillin (cpd04220): formula C17H16N2O6S, charge -2, mass 376.0; SMILES CC1(C)S[C@@H]2[C@H](NC(=O)C(C(=O)[O-])c3ccccc3)C(=O)N2[C@H]1C(=O)[O-]; InChIKey FPPNZSSZRUTDAP-UWFZAAFLSA-L; synonyms Pyopen; carboxybenzylpenicillin; pyopen; KEGG C06869; MetaCyc CPD-9218
Carbidopa-levodopa (cpd04221): formula C19H24N3O8, charge -1, mass 421.0; SMILES CC(Cc1ccc(O)c(O)c1)(NN)C(=O)[O-].[NH3+][C@@H](Cc1ccc(O)c(O)c1)C(=O)[O-]; InChIKey IVTMXOXVAHXCHI-ZCMDIHMWSA-M; KEGG C06870
Carbinoxamine (cpd04222): formula C16H20ClN2O, charge 1, mass 291.0; SMILES C[NH+](C)CCOC(c1ccc(Cl)cc1)c1ccccn1; InChIKey OJFSXZCBGQGRNV-UHFFFAOYSA-O; KEGG C06871
Carboprost (cpd04223): formula C21H35O5, charge -1, mass 367.0; SMILES CCCCCC(C)(O)/C=C/[C@@H]1[C@@H](C/C=C\CCCC(=O)[O-])[C@@H](O)C[C@H]1O; InChIKey DLJKPYFALUEJCK-IIELGFQLSA-M; KEGG C06872
Carteolol (cpd04224): formula C16H25N2O3, charge 1, mass 293.0; SMILES CC(C)(C)[NH2+]CC(O)COc1cccc2c1CCC(=O)N2; InChIKey LWAFSWPYPHEXKX-UHFFFAOYSA-O; KEGG C06874
Carvedilol (cpd04225): formula C24H27N2O4, charge 1, mass 407.0; SMILES COc1ccccc1OCC[NH2+]CC(O)COc1cccc2[nH]c3ccccc3c12; InChIKey OGHNVEJMJSYVRP-UHFFFAOYSA-O; KEGG C06875
Cefaclor (cpd04227): formula C15H14ClN3O4S, charge 0, mass 366.0; SMILES [NH3+][C@@H](C(=O)N[C@@H]1C(=O)N2C(C(=O)[O-])=C(Cl)CS[C@H]12)c1ccccc1; InChIKey QYIYFLOTGYLRGG-GPCCPHFNSA-N; KEGG C06877; MetaCyc CPD0-2610
Cefadroxil (cpd04228): formula C16H16N3O5S, charge -1, mass 362.0; SMILES CC1=C(C(=O)[O-])N2C(=O)[C@@H](NC(=O)[C@H](N)c3ccc(O)cc3)[C@H]2SC1; InChIKey BOEGTKLJZSQCCD-UEKVPHQBSA-M; synonyms (6R,7R)-7-{[(2R)-2-amino-2-(4-hydroxyphenyl)acetyl]amino}-3-methyl-8-oxo-5-thia-1-azabicyclo[4.2.0]oct-2-ene-2-carboxylic acid; 5-Thia-1-azabicyclo(4.2.0)oct-2-ene-2-carboxylic acid, 7-(((2R)-amino(4-hydroxyphenyl)acetyl)amino)-3-methyl-8-oxo-, (6R,7R)-; KEGG C06878; MetaCyc CPD0-2070
Cefamandole (cpd04229): formula C18H17N6O5S2, charge -1, mass 461.0; SMILES Cn1nnnc1SCC1=C(C(=O)[O-])N2C(=O)[C@@H](NC(=O)[C@H](O)c3ccccc3)[C@H]2SC1; InChIKey OLVCFLKTBJRLHI-AXAPSJFSSA-M; synonyms (6R,7R)-7-[[(2R)-2-hydroxy-2-phenylacetyl]amino]-3-[(1-methyltetrazol-5-yl)sulfanylmethyl]-8-oxo-5-thia-1-azabicyclo[4.2.0]oct-2-ene-2-carboxylic acid; KEGG C06879; MetaCyc CPD0-2066
Cefazolin (cpd04230): formula C14H13N8O4S3, charge -1, mass 456.0; SMILES Cc1nnc(SCC2=C(C(=O)[O-])N3C(=O)[C@@H](NC(=O)Cn4cnnn4)[C@H]3SC2)s1; InChIKey MLYYVTUWGNIJIB-BXKDBHETSA-M; KEGG C06880; MetaCyc CPD0-2614
Cefixime (cpd04231): formula C16H14N5O7S2, charge -1, mass 451.0; SMILES C=CC1=C(C(=O)[O-])N2C(=O)[C@@H](NC(=O)/C(=N\OCC(=O)[O-])c3csc(=[NH2+])[nH]3)[C@H]2SC1; InChIKey OKBVVJOGVLARMR-QSWIMTSFSA-M; KEGG C06881
Cefonicid (cpd04232): formula C18H16N6O8S3, charge -2, mass 540.0; SMILES O=C([O-])C1=C(CSc2nnnn2CS(=O)(=O)[O-])CS[C@@H]2[C@H](NC(=O)[C@H](O)c3ccccc3)C(=O)N12; InChIKey DYAIAHUQIPBDIP-AXAPSJFSSA-L; KEGG C06882
Ceforanide (cpd04234): formula C20H21N7O6S2, charge 0, mass 518.0; SMILES [NH3+]Cc1ccccc1CC(=O)N[C@@H]1C(=O)N2C(C(=O)O)=C(CSc3nnnn3CC(=O)[O-])CS[C@H]12; InChIKey SLAYUXIURFNXPG-CRAIPNDOSA-N; KEGG C06884
Cefotetan (cpd04236): formula C17H15N7O8S4, charge -2, mass 573.0; SMILES CO[C@@]1(NC(=O)C2SC(=C(C(N)=O)C(=O)[O-])S2)C(=O)N2C(C(=O)[O-])=C(CSc3nnnn3C)CS[C@@H]21; InChIKey SRZNHPXWXCNNDU-RHBCBLIFSA-L; KEGG C06886
Cefoxitin (cpd04237): formula C16H16N3O7S2, charge -1, mass 426.0; SMILES CO[C@@]1(NC(=O)Cc2cccs2)C(=O)N2C(C(=O)[O-])=C(COC(N)=O)CS[C@@H]21; InChIKey WZOZEZRFJCJXNZ-ZBFHGGJFSA-M; synonyms Mefoxin; Mefoxitin; Spectrum 001399; KEGG C06887; MetaCyc CPD-9233
Cefprozil (cpd04238): formula C18H18N3O5S, charge -1, mass 388.0; SMILES C/C=C/C1=C(C(=O)[O-])N2C(=O)[C@@H](NC(=O)[C@H](N)c3ccc(O)cc3)[C@H]2SC1; InChIKey WDLWHQDACQUCJR-ZAMMOSSLSA-M; synonyms Cefprozil anhydrous; KEGG C06888
Ceftazidime (cpd04239): formula C22H21N6O7S2, charge -1, mass 545.0; SMILES CC(C)(O/N=C(\C(=O)N[C@@H]1C(=O)N2C(C(=O)[O-])=C(C[n+]3ccccc3)CS[C@H]12)c1csc(N)n1)C(=O)[O-]; InChIKey ORFOPKXBNMVMKC-DWVKKRMSSA-M; KEGG C06889
Ceftizoxime (cpd04240): formula C13H12N5O5S2, charge -1, mass 382.0; SMILES CO/N=C(\C(=O)N[C@@H]1C(=O)N2C(C(=O)[O-])=CCS[C@H]12)c1csc(N)n1; InChIKey NNULBSISHYWZJU-LLKWHZGFSA-M; KEGG C06890
Cefuroxime (cpd04244): formula C16H15N4O8S, charge -1, mass 423.0; SMILES CO/N=C(\C(=O)N[C@@H]1C(=O)N2C(C(=O)[O-])=C(COC(N)=O)CS[C@H]12)c1ccco1; InChIKey JFPVXVDWJQMJEE-IZRZKJBUSA-M; synonyms (6R,7R)-3-[(carbamoyloxy)methyl]-7-{[(2Z)-2-furan-2-yl-2-(methoxyimino)acetyl]amino}-8-oxo-5-thia-1-azabicyclo[4.2.0]oct-2-ene-2-carboxylic acid; KEGG C06894; MetaCyc CPD0-2069
Cephapirin (cpd04246): formula C17H16N3O6S2, charge -1, mass 422.0; SMILES CC(=O)OCC1=C(C(=O)[O-])N2C(=O)[C@@H](NC(=O)CSc3ccncc3)[C@H]2SC1; InChIKey UQLLWWBDSUHNEB-CZUORRHYSA-M; KEGG C06896; MetaCyc CPD0-2609
Chlorhexidine (cpd04249): formula C22H34Cl2N10, charge 4, mass 508.0; SMILES NC(NCCCCCC[NH+]=C(N)[NH+]=C(N)Nc1ccc(Cl)cc1)=[NH+]C(=[NH2+])Nc1ccc(Cl)cc1; InChIKey GHXZTYHSJHQHIJ-UHFFFAOYSA-R; KEGG C06902; MetaCyc CPD-20896
Chlorphenamine (cpd04250): formula C16H20ClN2, charge 1, mass 275.0; SMILES C[NH+](C)CCC(c1ccc(Cl)cc1)c1ccccn1; InChIKey SOYKEARSMXGVTM-UHFFFAOYSA-O; synonyms Chlorpheniramine; KEGG C06905
Chlorpromazine (cpd04251): formula C17H20ClN2S, charge 1, mass 319.0; SMILES C[NH+](C)CCCN1c2ccccc2Sc2ccc(Cl)cc21; InChIKey ZPEIMTDSQAKGNT-UHFFFAOYSA-O; KEGG C06906
Cidofovir (cpd04252): formula C8H13N3O6P, charge -1, mass 277.0; SMILES Nc1ccn(CC(CO)OCP(=O)([O-])O)c(=O)n1; InChIKey VWFCHDSQECPREK-UHFFFAOYSA-M; synonyms Cidofovir anhydrous; KEGG C06909
Cisapride (cpd04253): formula C23H30ClFN3O4, charge 1, mass 465.0; SMILES COc1cc(N)c(Cl)cc1C(=O)NC1CC[NH+](CCCOc2ccc(F)cc2)CC1OC; InChIKey DCSUBABJRXZOMT-UHFFFAOYSA-O; KEGG C06910
Cisplatin (cpd04254): formula H8Cl2N2Pt, charge 2, mass 297.0; SMILES [NH3]~[Pt+2](~[NH3])([Cl])[Cl]; InChIKey LXZZYRPGZAFOLE-UHFFFAOYSA-N; synonyms cis-dichlorodiammineplatinum(II); CDDP; [PtCl2(NH3)2]; cis-Diamminedichloroplatinum(II); KEGG C06911; MetaCyc CPD0-1392
Clemastine (cpd04256): formula C21H27ClNO, charge 1, mass 343.0; SMILES C[NH+]1CCC[C@@H]1CCOC(C)(c1ccccc1)c1ccc(Cl)cc1; InChIKey YNNUSGIPVFPVBX-RTWAWAEBSA-O; KEGG C06913
Clofazimine (cpd04258): formula C27H22Cl2N4, charge 0, mass 472.0; SMILES CC(C)/N=c1\cc2n(-c3ccc(Cl)cc3)c3ccccc3nc-2cc1Nc1ccc(Cl)cc1; InChIKey WDQPAMHFFCXSNU-BGABXYSRSA-N; synonyms (4-Chloro-phenyl)-[5-(4-chloro-phenyl)-3-isopropylimino-3,5-dihydro-phenazin-2-yl]-amine; 3-(p-chloranilino)-10-(p-chlorophenyl)-2,10-dihydro-2-(isopropylimino)-phenazine; 3-(p-chloranilino)-10-(p-chlorphenyl)-2,10-dihydro-2-(isopropylimino)-phenazin; N,5-bis(4-chlorophenyl)-3-(isopropylimino)-3,5-dihydrophenazin-2-amine; N,5-bis(4-chlorophenyl)-3-(propan-2-ylimino)-3,5-dihydrophenazin-2-amine; clofazimina; clofaziminum; KEGG C06915; MetaCyc CPD-25082
Clofibrate (cpd04259): formula C12H15ClO3, charge 0, mass 242.0; SMILES CCOC(=O)C(C)(C)Oc1ccc(Cl)cc1; InChIKey KNHUKKLJHYUCFP-UHFFFAOYSA-N; KEGG C06916
Clomiphene (cpd04260): formula C26H29ClNO, charge 1, mass 406.0; SMILES CC[NH+](CC)CCOc1ccc(/C(=C(/Cl)c2ccccc2)c2ccccc2)cc1; InChIKey GKIRPKYJQBWNGO-OCEACIFDSA-O; KEGG C06917
Clomipramine (cpd04261): formula C19H24ClN2, charge 1, mass 315.0; SMILES C[NH+](C)CCCN1c2ccccc2CCc2ccc(Cl)cc21; InChIKey GDLIGKIOYRNHDA-UHFFFAOYSA-O; KEGG C06918
Clorazepate (cpd04262): formula C16H10ClN2O3, charge -1, mass 313.0; SMILES O=C([O-])C1N=C(c2ccccc2)c2cc(Cl)ccc2NC1=O; InChIKey XDDJGVMJFWAHJX-UHFFFAOYSA-M; synonyms Clorazepic acid; KEGG C06921
Clotrimazole (cpd04263): formula C22H17ClN2, charge 0, mass 344.0; SMILES Clc1ccccc1C(c1ccccc1)(c1ccccc1)n1ccnc1; InChIKey VNFPBHJOKIVQEB-UHFFFAOYSA-N; synonyms chlortrimazole; clotrimazol; clotrimeizol; empecid; lotrimin; mycosporin; KEGG C06922; MetaCyc CPD-8926
Cloxacillin (cpd04264): formula C19H17ClN3O5S, charge -1, mass 434.0; SMILES Cc1onc(-c2ccccc2Cl)c1C(=O)N[C@@H]1C(=O)N2[C@@H]1SC(C)(C)[C@@H]2C(=O)[O-]; InChIKey LQOLIRLGBULYKD-JKIFEVAISA-M; synonyms Clossacillina [DCIT]; Methocillin S; Spectrum 001345; Syntarpen; KEGG C06923; MetaCyc CPD-9225
Clozapine (cpd04265): formula C18H20ClN4, charge 1, mass 326.0; SMILES C[NH+]1CCN(C2=Nc3cc(Cl)ccc3Nc3ccccc32)CC1; InChIKey QZUDBNBUXVUHMW-UHFFFAOYSA-O; KEGG C06924
Cosyntropin (cpd04266): formula C136H216N40O31S, charge 6, mass 2936.0; SMILES CSCC[C@H](NC(=O)[C@H](CO)NC(=O)[C@H](Cc1ccc(O)cc1)NC(=O)C([NH3+])CO)C(=O)N[C@@H](CCC(=O)[O-])C(=O)N[C@@H](Cc1c[nH+]c[nH]1)C(=O)N[C@@H](Cc1ccccc1)C(=O)N[C@@H](CCCNC(N)=[NH2+])C(=O)N[C@@H](Cc1c[nH]c2ccccc12)C(=O)NCC(=O)N[C@@H](CCCCN)C(=O)N1CCC[C@H]1C(=O)N[C@H](C(=O)NCC(=O)N[C@H](CCCC[NH3+])C(=O)N[C@H](CCCC[NH3+])C(=O)N[C@H](CCCNC(N)=[NH2+])C(=O)N[C@H](CCCNC(N)=[NH2+])C(=O)N1CCC[C@H]1C(=O)N[C@H](C(=O)N[C@@H](CCCC[NH3+])C(=O)N[C@H](C(=O)N[C@@H](Cc1ccc(O)cc1)C(=O)N1CCC[C@H]1C(=O)[O-])C(C)C)C(C)C)C(C)C; InChIKey ZOEFCCMDUURGSE-CQVUSSRSSA-T; KEGG C06926
Cromolyn (cpd04267): formula C23H14O11, charge -2, mass 466.0; SMILES O=C([O-])c1cc(=O)c2c(OCC(O)COc3cccc4oc(C(=O)[O-])cc(=O)c34)cccc2o1; InChIKey IMZMKUWMOSJXDT-UHFFFAOYSA-L; synonyms Cromoglicic acid; KEGG C06928
Cyclizine (cpd04268): formula C18H23N2, charge 1, mass 266.0; SMILES C[NH+]1CCN(C(c2ccccc2)c2ccccc2)CC1; InChIKey UVKZSORBKUEBAZ-UHFFFAOYSA-O; KEGG C06930
Cyclobenzaprine (cpd04269): formula C20H22N, charge 1, mass 276.0; SMILES C[NH+](C)CCC=C1c2ccccc2C=Cc2ccccc21; InChIKey JURKNVYFZMSNLP-UHFFFAOYSA-O; KEGG C06931
Cyclopentolate (cpd04270): formula C17H26NO3, charge 1, mass 292.0; SMILES C[NH+](C)CCOC(=O)C(c1ccccc1)C1(O)CCCC1; InChIKey SKYSRIRYMSLOIN-UHFFFAOYSA-O; KEGG C06932
Cyproheptadine (cpd04271): formula C21H22N, charge 1, mass 287.0; SMILES C[NH+]1CCC(=C2c3ccccc3C=Cc3ccccc32)CC1; InChIKey JJCFRYNCJDLXIK-UHFFFAOYSA-O; KEGG C06935
Dantrolene (cpd04272): formula C14H10N4O5, charge 0, mass 314.0; SMILES O=c1[nH]c(O)cn1/N=C/c1ccc(-c2ccc([N+](=O)[O-])cc2)o1; InChIKey IMVWGCIUSSJUAA-VIZOYTHASA-N; KEGG C06939
Delavirdine (cpd04274): formula C22H28N6O3S, charge 0, mass 456.0; SMILES CC(C)Nc1cccnc1N1CCN(C(=O)c2cc3cc(NS(C)(=O)=O)ccc3[nH]2)CC1; InChIKey WHBIGIKBNXZKFE-UHFFFAOYSA-N; KEGG C06941
Ledermycin hydrochloride (cpd04275): formula C21H20ClN2O8, charge -1, mass 463.0; synonyms Demeclocycline hydrochloride; Demethylchlortetracycline hydrochloride
Desipramine (cpd04276): formula C18H23N2, charge 1, mass 267.0; SMILES C[NH2+]CCCN1c2ccccc2CCc2ccccc21; InChIKey HCYAFALTSJYZDH-UHFFFAOYSA-O; KEGG C06943
Desmopressin (cpd04277): formula C46H65N14O12S2, charge 1, mass 1069.0; SMILES NC(=[NH2+])NCCCC(NC(=O)C1CCCN1C(=O)C1CSSCCC(=O)NC(Cc2ccc(O)cc2)C(=O)NC(Cc2ccccc2)C(=O)NC(CCC(N)=O)C(=O)NC(CC(N)=O)C(=O)N1)C(=O)NCC(N)=O; InChIKey NFLWUMRGJYTJIN-UHFFFAOYSA-O; KEGG C06944
Dexchlorpheniramine (cpd04278): formula C16H20ClN2, charge 1, mass 275.0; SMILES C[NH+](C)CC[C@@H](c1ccc(Cl)cc1)c1ccccn1; InChIKey SOYKEARSMXGVTM-HNNXBMFYSA-O; KEGG C06946
Dextromethorphan (cpd04279): formula C18H26NO, charge 1, mass 271.0; SMILES COc1ccc2c(c1)[C@]13CCCC[C@@H]1[C@H](C2)[NH+](C)CC3; InChIKey MKXZASYAUGDDCJ-NJAFHUGGSA-O; KEGG C06947
Diazepam (cpd04280): formula C16H13ClN2O, charge 0, mass 284.0; SMILES CN1C(=O)CN=C(c2ccccc2)c2cc(Cl)ccc21; InChIKey AAOVKJBEBIDNHE-UHFFFAOYSA-N; KEGG C06948
Diazoxide (cpd04281): formula C8H7ClN2O2S, charge 0, mass 230.0; SMILES CC1=NS(=O)(=O)c2cc(Cl)ccc2N1; InChIKey GDLBFKVLRPITMI-UHFFFAOYSA-N; KEGG C06949